Thyrotropin-releasing hormone receptor signaling pathway

Organism: multiple species (generic pathway)
Source: PANTHER Pathway P04394

Outcomes:
- Thyroid hormone release: positive regulators: Thyrotropin

Steps (the source gives no order; links and order are inferred where one step's product is used by another):

Reaction 1: Unknown transition
Inputs: ProTRH (Pro Thyrotropin-releasing Hormone) [endoplasmic reticulum]
Outputs: TRH [exocytic vesicle]
Where:
  ProTRH (Pro Thyrotropin-releasing Hormone): family of Homo sapiens CGA, TRH, TSHB; Bos taurus CGA, TSHB; Canis lupus familiaris CGA; Gallus gallus TSHB; Monodelphis domestica CGA; Mus musculus Cga, Trh, Tshb; Pan troglodytes TSHB, TRH; Rattus norvegicus Trh, Tshb, Cga
  TRH: family of Homo sapiens CGA, TRH, TSHB; Bos taurus CGA, TSHB; Canis lupus familiaris CGA; Danio rerio cga; Gallus gallus TSHB; Monodelphis domestica CGA; Mus musculus Cga, Trh, Tshb; Pan troglodytes TSHB, TRH; Rattus norvegicus Trh, Tshb, Cga
Next: step 2

Reaction 2: Transport
Inputs: TRH [exocytic vesicle]
Outputs: TRH
Positive regulators: SNARE COMPLEX [exocytic vesicle]
Where:
  SNARE COMPLEX: family of Homo sapiens VAMP2, VAMP8, VAMP3, SNAP29, VAMP1, STX3, SNAP25, SNAP23; Anopheles gambiae 1281784; Arabidopsis thaliana SNAP30, SNAP33, SNAP29; Aspergillus nidulans FGSC A4 ANIA_08769; Bos taurus VAMP2, VAMP8, VAMP3, VAMP1, SNAP25; Caenorhabditis briggsae A0AAE9JL12; Caenorhabditis elegans ric-4, snap-29, aex-4, snb-1; Canis lupus familiaris VAMP8; Danio rerio vamp2, snap25a, stx3b, vamp8, snap25b; Drosophila melanogaster nSyb, Snap25, Snap29, Snap24, Syb; Gallus gallus SNAP25; Macaca mulatta VAMP8, SNAP29, VAMP2, STX3, SNAP23, SNAP25; Monodelphis domestica F6XYX9, STX3, SNAP25; Mus musculus Snap23, Vamp3, Snap25, Stx3, Vamp8, Snap29, Vamp1, Vamp2; Ornithorhynchus anatinus SNAP25; Pan troglodytes SNAP25, SNAP23, STX3, VAMP2, VAMP3, SNAP29; Rattus norvegicus Snap29, Stx3, Vamp1, Vamp2, Vamp3, Vamp8; Saccharomyces cerevisiae S288C SNC1, SNC2; Schizosaccharomyces pombe 972h- syb1; Strongylocentrotus purpuratus GeneID_373401
Next: step 3

Reaction 3: Heterodimer association
Inputs: TRH + Complex (GDP/G-Protein/ TRH Receptor) [cytosol]
Outputs: Complex (GDP/G-Protein/ TRH Receptor/TRH) [cytosol]
Where:
  Complex (GDP/G-Protein/ TRH Receptor) = complex of TRH Receptor, GDP, G-Protein
  TRH Receptor: family of Homo sapiens TRHR; Bos taurus TRHR; Caenorhabditis briggsae A0AAE9J2E6; Caenorhabditis elegans trhr-1; Canis lupus familiaris TRHR; Gallus gallus TRHR; Macaca mulatta TRHR; Monodelphis domestica TRHR; Mus musculus Trhr2, Trhr; Pan troglodytes TRHR; Rattus norvegicus Trhr, Mlnr; Xenopus tropicalis trhr3
  G-Protein: family of Homo sapiens GNG12, GNA14, GNAQ, GNG3, GNB4, GNA11, GNG2, GNG4, GNB1, GNB2, GNB3, GNG7, GNG8, GNG5, GNB5, GNG10, GNGT2; Anopheles gambiae AGAP005911, 1276580, 1281667, AGAP005912; Arabidopsis thaliana GB1; Aspergillus nidulans FGSC A4 sfaD; Bos taurus GNA14, GNB1, GNG12, GNG2, GNG3, GNB4, GNA11, GNG7, GNGT2, GNB2, GNG4, GNB3, GNAQ, GNG8, GNG10, GNG5; Branchiostoma floridae LOC118430472; Caenorhabditis elegans egl-30, gpb-2, gpb-1; Canis lupus familiaris LOC119877015, GNG3, GNB4, A0A8I3PWP4, GNB1, GNG8; Cryptococcus deneoformans JEC21 CND03830; Danio rerio gnb3b, gng3, gng7, gnb5a, gnb1b, gnb1a, gng5, gna11b, gnaq, gnb4a, gnb5b, gnb3a, gngt2a; Dictyostelium discoideum gpbA; Dictyostelium purpureum DICPUDRAFT_93216; Drosophila melanogaster Gbeta5, Gbeta13F, Galphaq, Gbeta76C; Gallus gallus RCJMB04_22c19, GNB4, GNG5, RCJMB04_23b22, GNB1; Ixodes scapularis Gbeta13F; Macaca mulatta GNG7, GNG2, GNB1, GNG4, GNB5, GNB3, GNG12, GNA14, GNB4, GNG5, GNA11; Monodelphis domestica GNG12, GNA11, GNB3, GNB4, GNG8, LOC100011567, GNG3, GNB1, A0A5F8GE23, LOC100011605, GNG4, GNG10; Mus musculus Gng3, Gng4, Gng7, Gng5, Gng12, Gng10, Gngt2, Gnb1, Gnaq, Gnb5, Gng8, Gna14, Gna11, Gng2, Gnb2, Gnb4, Gnb3; Neurospora crassa OR74A gnb-1; Ornithorhynchus anatinus GNB1, GNG5, GNG2, GNG4, GNB4, GNG7; Pan troglodytes GNG5, GNAQ, GNG10, GNG4, GNB5, GNB4, GNB2, GNG3, GNB3, GNA14, GNG12; Rattus norvegicus Gng12, Gng3, Gna14, Gng8, Gnb3, Gnb2, Gna11, Gnb1, Gng5, Gng7; Saccharomyces cerevisiae S288C STE4; Schizosaccharomyces pombe 972h- git5; Sclerotinia sclerotiorum 1980 UF-70 SS1G_03482; Xenopus tropicalis gng7, gng3, gng2
  Complex (GDP/G-Protein/ TRH Receptor/TRH) = complex of TRH Receptor, GDP, TRH, G-Protein
Next: step 4

Reaction 4: Dissociation
Inputs: Complex (GDP/G-Protein/ TRH Receptor/TRH) + GTP
Outputs: Complex (TRH Receptor/TRH) + Complex (GTP/G-Protein) {active} + GDP
Compartment: cytosol
Where:
  Complex (TRH Receptor/TRH) = complex of TRH Receptor, TRH
  Complex (GTP/G-Protein) {active} = complex of GTP, G-Protein
Next: step 5

Reaction 5: State transition
Inputs: PLC
Outputs: PLC {active}
Compartment: cytosol
Catalyst: Complex (GTP/G-Protein) {active}
Where:
  PLC: family of Homo sapiens PLCB1, PLCG2, PLCD4, PLCD1, PLCG1, PLCE1, PLCL1, PLCB4, PLCB3, PLCB2, PLCZ1; Anopheles gambiae AGAP029661, AGAP001936, AGAP009115; Arabidopsis thaliana PLC1, PLC5, PLC7, PLC9, PLC8, PLC4, PLC2, PLC3; Bos taurus PLCG2, PLCD1, PLCG1, PLCZ1, PLCL1, PLCB1, PLCL2; Caenorhabditis briggsae A0AAE9EP99, A0AAE9J6A1; Caenorhabditis elegans plc-4, pll-1, plc-3, plc-2, egl-8, plc-1; Canis lupus familiaris PLCB1, PLCG1, PLCL2, PLCG2, PLCB4, PLCB2, PLCL1, PLCB3; Danio rerio plcd1b, plcg1; Dictyostelium discoideum plc; Drosophila melanogaster norpA, Plc21C, sl; Gallus gallus PLCL2, PLCB4; Macaca mulatta PLCL1, PLCG1, PLCD1, PLCG2, PLCB4, PLCB2, PLCD3, PLCB3, PLCB1, PLCZ1, PLCD4; Monodelphis domestica PLCB1, PLCG1, F6ZC55, F7E2P1, PLCG2, A0A5F8GMA6; Mus musculus Plcd3, Plcb4, Plcz1, Plcd4, Plcb1, Plch1, Plcg2, Plcl2, Plcg1, Plcd1, Plcb2, Plcl1, Plce1, Plcb3; Neurospora crassa OR74A plc-1, NCU02175; Ornithorhynchus anatinus PLCL2, PLCB1; Oryza sativa Japonica Group Os07g0694000; Pan troglodytes PLCZ1, PLCG1, PLCD1, PLCL1, PLCG2, PLCE1, PLCB3, PLCB4, PLCD4, PLCB2, PLCL2, PLCB1; Rattus norvegicus Plcb4, Plcg1, Plcb2, Plcd4, Plch1, Plcl2, Plcd1, Plcb3, Plcd3, Plce1, Plcl1, Plcb1; Saccharomyces cerevisiae S288C PLC1; Schizosaccharomyces pombe 972h- plc1
Next: step 6

Reaction 6: Dissociation
Inputs: PIP2
Outputs: DAG + IP3
Compartment: cytosol
Catalyst: PLC {active}
Next: step 7

Reaction 7: State transition
Inputs: PKC
Outputs: PKC {active}
Compartment: cytosol
Catalyst: DAG
Where:
  PKC: family of Homo sapiens PRKCH, PRKCQ, PRKCD, PRKCE, PRKCB, PRKCA, PRKCI, PRKCZ, PRKCG; Anopheles gambiae AGAP002748, AGAP012252; Bos taurus PRKCZ, PRKCB, PRKCH, PRKCD, PRKCG, PRKCE, PRKCQ; Caenorhabditis briggsae A0AAE9D595; Caenorhabditis elegans tpa-1, pkc-2, pkc-1, pkc-3; Canis lupus familiaris PRKCH, PRKCZ, PRKCD, PRKCQ; Danio rerio prkcba, prkcbb, prkchb, prkcq, prkcda, prkci; Drosophila melanogaster Pkc53E, aPKC, inaC, Pkcdelta, Pkc98E; Gallus gallus PRKCZ, PRKCI, PRKCE, PRKCD; Macaca mulatta PRKCG, PRKCE, PRKCA, PRKCB, PRKCQ; Monodelphis domestica A0A5F8GDI8, F6RA79; Mus musculus Prkce, Prkcd, Prkci, Prkcb, Prkch, Prkca, Prkcz, Prkcg, Prkcq; Pan troglodytes PRKCE, PRKCI, PRKCB, PRKCH, PRKCA; Rattus norvegicus Prkcq, Prkci, Prkcz, Prkch, Prkcg, Prkce, Prkcd; Xenopus tropicalis prkcb
Next: step 8

Reaction 8: State transition
Inputs: Ca2+ channel
Outputs: Ca2+ channel {active}
Compartment: cytosol
Regulated by: PKC {active}
Where:
  Ca2+ channel: family of Homo sapiens CACNB3, CACNB1, CACNB4, CACNA1B, CACNB2, CACNA1E, CACNA1A; Bos taurus CACNB1, CACNA1E, CACNA1B, CACNB4, CACNA1A, CACNB2; Caenorhabditis elegans ccb-2, ccb-1, unc-2; Canis lupus familiaris CACNB2; Drosophila melanogaster cac; Gallus gallus CACNB2; Macaca mulatta CACNB3, CACNA1E, CACNB2, CACNB1, CACNB4; Monodelphis domestica CACNB2; Mus musculus Cacna1b, Cacnb2, Cacnb1, Cacnb4, Cacna1a, Cacna1e, Cacnb3; Pan troglodytes CACNB3, CACNB2, CACNB4, CACNA1E, CACNA1A; Rattus norvegicus Cacna1b, Cacna1e, Cacnb3, Cacnb2, Cacnb4; Xenopus tropicalis cacnb4
Next: step 9

Reaction 9: Transport
Inputs: Ca2+
Outputs: Ca2+ [cytosol]
Positive regulators: Ca2+ channel {active} [cytosol]

Reaction 10: Heterodimer association
Inputs: Ca2+ [cytosol] + SNARE COMPLEX [exocytic vesicle]
Outputs: Complex (SNARE COMPLEX/Ca2+) [exocytic vesicle]
Where:
  Complex (SNARE COMPLEX/Ca2+) = complex of SNARE COMPLEX {active}, Ca2+
Next: step 11

Reaction 11: Transport
Inputs: Thyrotropin [exocytic vesicle]
Outputs: Thyrotropin
Positive regulators: Complex (SNARE COMPLEX/Ca2+) [exocytic vesicle]
Where:
  Thyrotropin: family of Homo sapiens CGA, TSHB; Bos taurus CGA, TSHB; Canis lupus familiaris CGA; Gallus gallus TSHB; Monodelphis domestica TSHB, CGA; Mus musculus Cga, Tshb; Pan troglodytes TSHB; Rattus norvegicus Tshb, Cga
Next: Thyroid hormone release

Participating genes (56): CACNA1A, CACNA1B, CACNA1E, CACNB1, CACNB2, CACNB3, CACNB4, CGA, GNA11, GNA14, GNAQ, GNB1, GNB2, GNB3, GNB4, GNB5, GNG10, GNG12, GNG2, GNG3, GNG4, GNG5, GNG7, GNG8, GNGT2, PLCB1, PLCB2, PLCB3, PLCB4, PLCD1, PLCD4, PLCE1, PLCG1, PLCG2, PLCL1, PLCZ1, PRKCA, PRKCB, PRKCD, PRKCE, PRKCG, PRKCH, PRKCI, PRKCQ, PRKCZ, SNAP23, SNAP25, SNAP29, STX3, TRH, TRHR, TSHB, VAMP1, VAMP2, VAMP3, VAMP8